A glycan

Properties:
* Mass: 1502.4 (Asn)
* Composition: (GlcNAc)5 (Man)3 (Asn)1

Reactions:
* UDP-N-acetyl-D-glucosamine + G00015 <=> UDP + G10818 (R07622, EC 2.4.1.-)
* UDP-N-acetyl-D-glucosamine + G10818 <=> UDP + G13029 (R07624, EC 2.4.1.-)

Classification:
* Cancer-associated carbohydrates [br08441.html] > N-glycan

Name of this glycan: (GlcNAc)5 (Man)3 (Asn)1
KEGG glycan G10818

Cross-references:
* CCSD
* :
* 7654
* 30029
* 34936
* 35724
* 43246
* 47826
* 47937
* GlyTouCan:
* G10219AA
* JCGGDB:
* JCGG-STR009323
